Organism: Homo sapiens

Complexes listed under this subunit:
1. LeukotrieneD4_byGGT1: GGT1, [this subunit] [CellChatDB, CellPhoneDB]

Subunit: GGT5